An outline of mechanistic insights between gut dysbiosis and aging-associated disorders
Microbiome-based therapeutics towards healthier aging and longevity. Saurabh Kadyan, et al. Genome Med. 2025;17(NA). PMC12220006, F3

An outline of mechanistic insights between gut dysbiosis and aging-associated disorders. Aging-associated gut dysbiosis is manifested by a gradual increase in the abundance of pathobionts and decrease in commensal/beneficial microbial taxa, leading to corresponding shifts in the metabolic pool (e.g., decreased SCFAs and increased harmful metabolites like TMA), with a concomitant increase in intestinal permeability, decrease in mucous production, and elevated blood translocation of microbes, their metabolites, and PAMPs: (1) These perturbations, via a compromised blood–brain barrier (BBB), increase the risk of cognitive disorders (Alzheimer’s and Parkinson’s disease) in the elderly by activating astrocytes and microglia, leading to neuroinflammation and formation of protein aggregates (ß-amyloid/α-synuclein) and tau atrophy. (2) Decreased production of SCFAs also adversely affects mucin production and disturbs modulation of blood vascular tone, posing a risk to cardiovascular health. Moreover, gut dysbiosis metabolism promotes harmful metabolites (e.g., TMA, secondary BAs), further aggravating the situation, leading to atherosclerosis, and finally heart failure. Heart failure induces intestinal ischemia and edema, which further fuels gut leakiness and indirectly heightens the pro-inflammatory response. (3) Inflammaging and immunosenescence is promoted by gut dysbiosis via bacterial PAMPs, OMVs, etc., triggering the NF-κB pathway and secreting proinflammatory cytokines, which in turn promote cellular senescence by delayed DNA damage repair mechanisms. (4) Promotion of certain bacterial species (e.g., Fusobacterium nucleatum) via their PAMPs (e.g., FadA, Fap2, LPS) interacts with receptors (TLR4, E-cadherin), thereby augmenting tumor signaling and suppressing autophagy, leading to the development of intestinal disorders like colorectal cancer. SCFAs, short-chain fatty acids; FadA/Fap2, Fusobacterium adhesins; TLR4, Toll-like receptor 4; NF-κ, nuclear factor kappa; Wnt, wingless/integrated pathway; LPS, lipopolysaccharide; OMVs, outer membrane vesicles; APCs, antigen-presenting cells; MUC2, mucin 2; OR51E2, olfactory receptor 51E2; FFAR3, free fatty acid receptor 3; TMA, trimethylamine; TMAO, trimethylamine N-oxide; FMOs, flavin monooxygenases; BAs, bile acids; PAMPs, pathogen-associated molecular patterns; IL, interleukin; INF, interferon; TNFα, tumor necrosis factor alpha. Created in BioRender. Nagpal, R. (2025) (https://BioRender.com/5xglc1b)

Text mining of the figure suggests these Homo sapiens genes: CTNNB1, CDH1, APCS, BAS, FFAR3, MUC2, IL6
